Disease: Seronegative arthritis
KEGG disease H01507
Category: Immune system disease

Seronegative spondyloarthropathies (SpA) represent a group of chronic articular inflammatory diseases which differ from rheumatoid arthritis for the typical absence of rheumatoid factor in serum, and have in common several epidemiological, pathological, clinical, and radiological features. SpA include ankylosing spondylitis (AS), reactive arthritis (ReA), enteropathic (IBD) associated arthritis, psoriatic arthritis (PsA), as well as undifferentiated, and juvenile SpA. The main clinical manifestations include inflammatory back pain, peripheral arthritis, enthesitis, and extra-skeletal manifestations, such as uveitis. Although the cause of SpA is unknown, it is generally accepted that SpA is a multifactorial disease. Genetics (such as HLA-B27), inflammatory cytokines (such as TNF), and more recently the IL-23/IL-17 cytokine pathway have links to pathogenesis. Biologic agents, particularly TNF blockers, are primary treatment options and have been shown to reduce symptomatic inflammation.

## Genes
  HLA-B (major histocompatibility complex, class I, B)

## Pathways
  Antigen processing and presentation (hsa04612)

## Drugs
  Triamcinolone acetonide
  Dexamethasone
  Dexamethasone sodium phosphate
  Hydrocortisone
  Hydrocortisone sodium succinate
  Prednisolone
  Prednisolone sodium phosphate
  Prednisone
  Methylprednisolone
  Methylprednisolone sodium succinate
  Methylprednisolone acetate
  Cortisone acetate
  Abatacept
  Apremilast
  Etanercept
  Infliximab
  Adalimumab
  Certolizumab pegol
  Golimumab
  Ustekinumab
  Secukinumab
  Risankizumab
  Upadacitinib hydrate

## Subgroups
  Ankylosing spondylosis
  Undifferentiated spondylarthritis
  Reactive arthritis
  Psoriatic arthritis
  Enteropathic arthritis

## Classification
  Human diseases in ICD-11 classification > 15 Diseases of the musculoskeletal system or connective tissue > Arthropathies > Inflammatory arthropathies > FA27  Certain specified inflammatory arthropathies

## Cross-references
  ICD-11: FA27.Y
  MeSH: D025241
  OMIM: 106300

## References
  Paparo F et al. Seronegative spondyloarthropathies: what radiologists should know. Radiol Med 119:156-63 (2014) doi:10.1007/s11547-013-0316-5
  Wilson G and Folzenlogen DD. Spondyloarthropathies: new directions in etiopathogenesis, diagnosis and treatment. Mo Med 109:69-74 (2012)
  Melis L and Elewaut D. Progress in spondylarthritis. Immunopathogenesis of spondyloarthritis: which cells drive disease? Arthritis Res Ther 11:233 (2009) doi:10.1186/ar2722
